Fatty acid biosynthesis in an organism that the file does not name
Subsystem of OptFlux repository model iLB1027, a genome-scale metabolic model of an organism that the file does not name. It holds 91 reactions and 25 genes.
The model file names no subsystems; reactions are grouped by the subsystem or pathway that their identifiers have in BiGG, VMH, KEGG or MetaCyc, so a group may be only a fragment of its pathway.

1. 3-oxoacyl-[acyl-carrier-protein] synthase (n-C18:0) (3OAS180_h), EC 2.3.1.41
   Palmitoy-[acyl-carrier protein] (C16:0) + H+ + Malonyl-[acyl-carrier protein] -> CO2 + 3-oxo-octadecanoyl-[acyl carrier protein] + Acyl-carrier protein  (chloroplast)
   Genes: G_304362 or G_309349

2. Phospholipase A2 (18:2(9Z,12Z)/18:2(9Z,12Z) (phosphatidylcholine) (PLA2PC_LNA_LNA_c)
   Phosphatidylcholine(18:2(9Z,12Z)/18:2(9Z,12Z)) + H2O -> H+ + 1-18:2(9Z,12Z)-2-lysophosphatidylcholine + (9Z,12Z)-octadecadienoate  (cytoplasm)
   Genes: ((G_301837 or G_300088) or G_311105) or G_302917

3. Phospholipase D (20:5(5Z,8Z,11Z,14Z,17Z)/22:6(4Z,7Z,10Z,13Z,16Z,19Z)) (phosphatidylcholine) (PLDPC_EPA_DHA_c)
   Phosphatidylcholine(20:5(5Z,8Z,11Z,14Z,17Z)/22:6(4Z,7Z,10Z,13Z,16Z,19Z)) + H2O -> H+ + 1-5,8,11,14,17-eicosapentaenoyl-2-4,7,10,13,16,19-docosahexaenoyl-sn-glycerol-3-phosphate + Choline  (cytoplasm)
   Genes: G_301896 or G_308342

4. Phospholipase A2 (20:5(5Z,8Z,11Z,14Z,17Z)/22:6(4Z,7Z,10Z,13Z,16Z,19Z)) (PA) (PLA2PA_EPA_DHA_c)
   1-5,8,11,14,17-eicosapentaenoyl-2-4,7,10,13,16,19-docosahexaenoyl-sn-glycerol-3-phosphate + H2O -> H+ + (4Z,7Z,10Z,13Z,16Z,19Z)-docosahexaenoate + 1-(5Z,8Z,11Z,14Z,17Z)-Eicosapentaenoyl-sn-glycerol-3-phosphate  (cytoplasm)
   Genes: ((G_303860 or G_301837) or G_300088) or G_311105

5. long-chain acyl-CoA synthetase (16:4(6Z,9Z,12Z,15Z)) (FACOAL_164_6Z9Z12Z15Z_c)
   ATP + (6Z,9Z,12Z,15Z)- hexadecatetraenoate (C16:4) + CoA -> AMP + Diphosphate + (6Z,9Z,12Z,15Z)-hexadecatetraenoyl-CoA (C16:4)  (cytoplasm)
   Genes: G_310036

6. Phospholipase D (16:1(9Z)/20:5(5Z,8Z,11Z,14Z,17Z)) (phosphatidylcholine) (PLDPC_HDE_EPA_c)
   Phosphatidylcholine(16:1(9Z)/20:5(5Z,8Z,11Z,14Z,17Z)) + H2O -> H+ + 1-9-hexadecenoyl-2-5,8,11,14,17-eicosapentaenoyl-sn-glycerol-3-phosphate + Choline  (cytoplasm)
   Genes: G_301896 or G_308342

7. long-chain acyl-CoA synthetase (16:2(9Z,12Z)) (FACOAL_162_9Z12Z_c)
   ATP + (9Z,12Z)-hexadecadienoate + CoA -> (9Z,12Z)-hexadecadienyl-CoA + AMP + Diphosphate  (cytoplasm)
   Genes: G_310127 or G_301842

8. Phospholipase D (20:5(5Z,8Z,11Z,14Z,17Z)/18:3(6Z,9Z,12Z)) (phosphatidylcholine) (PLDPC_EPA_GLNA_c)
   Phosphatidylcholine(20:5(5Z,8Z,11Z,14Z,17Z)/18:3(6Z,9Z,12Z)) + H2O -> H+ + 1-5,8,11,14,17-eicosapentaenoyl-2-6,9,12-octadecatrienoyl-sn-glycerol-3-phosphate + Choline  (cytoplasm)
   Genes: G_301896 or G_308342

9. Phospholipase A2 (20:5(5Z,8Z,11Z,14Z,17Z)/18:3(6Z,9Z,12Z)) (PA) (PLA2PA_EPA_GLNA_c)
   H2O + 1-5,8,11,14,17-eicosapentaenoyl-2-6,9,12-octadecatrienoyl-sn-glycerol-3-phosphate -> H+ + 1-(5Z,8Z,11Z,14Z,17Z)-Eicosapentaenoyl-sn-glycerol-3-phosphate + (6Z,9Z,12Z)-octadecatrienoic acid  (cytoplasm)
   Genes: ((G_303860 or G_301837) or G_300088) or G_311105

10. very-long-chain 3-oxoacyl-CoA synthase (20:0 forming) (3OAS200_c)
   Octadecanoyl-CoA + H+ + Malonyl-CoA -> CO2 + 3-oxo-eicosanoyl-CoA + CoA  (cytoplasm)
   Genes: G_311806

11. very-long-chain 3-oxoacyl-CoA reductase (20:0 forming) (3OAR200_c)
   H+ + NADPH + 3-oxo-eicosanoyl-CoA -> NADP+ + 3-hydroxyeicosanoyl-CoA  (cytoplasm)
   Genes: G_307475

12. very-long-chain (3R)-3-hydroxyacyl-CoA dehydratase (20:0 forming) (3HAD200_c)
   3-hydroxyeicosanoyl-CoA -> (2E)-eicosenoyl-CoA + H2O  (cytoplasm)
   Genes: G_303728

13. very-long-chain enoyl-CoA reductase (20:0 forming) (EAR200_c)
   (2E)-eicosenoyl-CoA + H+ + NADPH -> NADP+ + Eicosanoyl-CoA  (cytoplasm)
   Genes: G_302140

14. very-long-chain 3-oxoacyl-CoA synthase (22:0 forming) (3OAS220_c)
   H+ + Eicosanoyl-CoA + Malonyl-CoA -> CO2 + 3-oxo-docosanoyl-CoA + CoA  (cytoplasm)
   Genes: G_311806

15. very-long-chain 3-oxoacyl-CoA reductase (22:0 forming) (3OAR220_c)
   H+ + 3-oxo-docosanoyl-CoA + NADPH -> NADP+ + 3-hydroxydocosanoyl-CoA  (cytoplasm)
   Genes: G_307475

16. very-long-chain (3R)-3-hydroxyacyl-CoA dehydratase (22:0 forming) (3HAD220_c)
   3-hydroxydocosanoyl-CoA -> (2E)-docosenoyl-CoA + H2O  (cytoplasm)
   Genes: G_303728

17. very-long-chain enoyl-CoA reductase (22:0 forming) (EAR220_c)
   H+ + NADPH + (2E)-docosenoyl-CoA -> NADP+ + Docosanoyl-CoA  (cytoplasm)
   Genes: G_302140

18. very-long-chain 3-oxoacyl-CoA synthase (24:0 forming) (3OAS240_c)
   Docosanoyl-CoA + H+ + Malonyl-CoA -> CO2 + 3-oxo-tetracosanoyl-CoA + CoA  (cytoplasm)
   Genes: G_311806

19. very-long-chain 3-oxoacyl-CoA reductase (24:0 forming) (3OAR240_c)
   H+ + 3-oxo-tetracosanoyl-CoA + NADPH -> NADP+ + 3-hydroxytetracosanoyl-CoA  (cytoplasm)
   Genes: G_307475

20. very-long-chain (3R)-3-hydroxyacyl-CoA dehydratase (24:0 forming) (3HAD240_c)
   3-hydroxytetracosanoyl-CoA -> (2E)-tetracosenoyl-CoA + H2O  (cytoplasm)
   Genes: G_303728

21. very-long-chain enoyl-CoA reductase (24:0 forming) (EAR240_c)
   H+ + NADPH + (2E)-tetracosenoyl-CoA -> NADP+ + Tetracosanoyl-CoA  (cytoplasm)
   Genes: G_302140

22. Phospholipase D (20:5(5Z,8Z,11Z,14Z,17Z)/20:5(5Z,8Z,11Z,14Z,17Z)) (phosphatidylcholine) (PLDPC_EPA_EPA_c)
   Phosphatidylcholine(20:5(5Z,8Z,11Z,14Z,17Z)/20:5(5Z,8Z,11Z,14Z,17Z)) + H2O -> H+ + 1-5,8,11,14,17-eicosapentaenoyl-2-5,8,11,14,17-eicosapentaenoyl-sn-glycerol-3-phosphate + Choline  (cytoplasm)
   Genes: G_301896 or G_308342

23. Phospholipase A2 (20:5(5Z,8Z,11Z,14Z,17Z)/20:5(5Z,8Z,11Z,14Z,17Z)) (PA) (PLA2PA_EPA_EPA_c)
   1-5,8,11,14,17-eicosapentaenoyl-2-5,8,11,14,17-eicosapentaenoyl-sn-glycerol-3-phosphate + H2O -> H+ + (5Z,8Z,11Z,14Z,17Z)-eicosapentaenoic acid + 1-(5Z,8Z,11Z,14Z,17Z)-Eicosapentaenoyl-sn-glycerol-3-phosphate  (cytoplasm)
   Genes: ((G_303860 or G_301837) or G_300088) or G_311105

24. 3-oxoacyl-[acyl-carrier-protein] synthase (n-C12:0) (3OAS120_h), EC 2.3.1.86
   H+ + Decanoyl-[acyl-carrier protein] + Malonyl-[acyl-carrier protein] -> CO2 + 3-oxo-dodecanoyl-[acyl carrier protein] + Acyl-carrier protein  (chloroplast)
   Genes: G_304362 or G_309349

25. Phospholipase A2 (16:1(9Z)/20:5(5Z,8Z,11Z,14Z,17Z)) (phosphatidylcholine) (PLA2PC_HDE_EPA_c)
   Phosphatidylcholine(16:1(9Z)/20:5(5Z,8Z,11Z,14Z,17Z)) + H2O -> H+ + (5Z,8Z,11Z,14Z,17Z)-eicosapentaenoic acid + 1-16:1(9Z)-2-lysophosphatidylcholine  (cytoplasm)
   Genes: ((G_301837 or G_300088) or G_311105) or G_302917

26. 3-oxoacyl-[acyl-carrier-protein] synthase (n-C10:0) (3OAS100_h), EC 2.3.1.86
   H+ + Octanoyl-[acyl-carrier protein] (C8:0) + Malonyl-[acyl-carrier protein] -> CO2 + Acyl-carrier protein + 3-oxo-decanoyl-[acyl carrier protein]  (chloroplast)
   Genes: G_304362 or G_309349

27. Phospholipase D (18:2(9Z,12Z)/18:2(9Z,12Z) (phosphatidylcholine) (PLDPC_LNA_LNA_c)
   Phosphatidylcholine(18:2(9Z,12Z)/18:2(9Z,12Z)) + H2O -> H+ + 1-9,12-octadecadienoyl-2-9,12-octadecadienoyl-sn-glycerol-3-phosphate + Choline  (cytoplasm)
   Genes: G_301896 or G_308342

28. Phospholipase D (16:1(9Z)/16:0) (phosphatidylcholine) (PLDPC_HDE_PALM_c)
   Phosphatidylcholine(16:1(9Z)/16:0) + H2O -> H+ + 1-9-hexadecenoyl-2-hexadecanoyl-sn-glycerol-3-phosphate + Choline  (cytoplasm)
   Genes: G_301896 or G_308342

29. 3-oxoacyl-[acyl-carrier-protein] synthase (C4:0 forming)(mitochondrial) (3OAS40_m)
   Acetyl-[acyl-carrier protein] + Malonyl-[acyl-carrier protein] + H+ -> Acetoacetyl-[acyl-carrier protein] + Acyl-carrier protein + CO2  (mitochondrion)
   Genes: G_301561

30. 3-oxoacyl-[acyl-carrier-protein] synthase (n-C4 0) (3OAS40_h)
   H+ + Malonyl-[acyl-carrier protein] + Acetyl-[acyl-carrier protein] -> CO2 + Acetoacetyl-[acyl-carrier protein] + Acyl-carrier protein  (chloroplast)
   Genes: G_304362 or G_309349

31. Phospholipase A2 (20:5(5Z,8Z,11Z,14Z,17Z)/18:2(9Z,12Z)) (phosphatidylcholine) (PLA2PC_EPA_LNA_c)
   Phosphatidylcholine(20:5(5Z,8Z,11Z,14Z,17Z)/18:2(9Z,12Z)) + H2O -> H+ + 1-20:5(5Z,8Z,11Z,14Z,17Z)-2-lysophosphatidylcholine + (9Z,12Z)-octadecadienoate  (cytoplasm)
   Genes: ((G_301837 or G_300088) or G_311105) or G_302917

32. Phospholipase A2 (20:5(5Z,8Z,11Z,14Z,17Z)/20:4(5Z,8Z,11Z,14Z)) (phosphatidylcholine) (PLA2PC_EPA_ARA_c)
   Phosphatidylcholine(20:5(5Z,8Z,11Z,14Z,17Z)/20:4(5Z,8Z,11Z,14Z)) + H2O -> H+ + 1-20:5(5Z,8Z,11Z,14Z,17Z)-2-lysophosphatidylcholine + (5Z,8Z,11Z,14Z)-eicosatetraenoic acid  (cytoplasm)
   Genes: ((G_301837 or G_300088) or G_311105) or G_302917

33. Hexadecanoyl-(acyl-carrier protein) delta 9 desaturase (ACP1619ZD9DS_h)
   Palmitoy-[acyl-carrier protein] (C16:0) + 2 H+ + 2 Ferredoxin (reduced) [2Fe-2S] + Oxygen -> (9Z)-hexadecenoyl-[acyl-carrier protein] + 2 H2O + 2 Ferredoxin (oxidized) [2Fe-2S]  (chloroplast)
   Genes: G_308987

34. Phospholipase A2 (20:5(5Z,8Z,11Z,14Z,17Z)/20:5(5Z,8Z,11Z,14Z,17Z)) (phosphatidylcholine) (PLA2PC_EPA_EPA_c)
   Phosphatidylcholine(20:5(5Z,8Z,11Z,14Z,17Z)/20:5(5Z,8Z,11Z,14Z,17Z)) + H2O -> H+ + 1-20:5(5Z,8Z,11Z,14Z,17Z)-2-lysophosphatidylcholine + (5Z,8Z,11Z,14Z,17Z)-eicosapentaenoic acid  (cytoplasm)
   Genes: ((G_301837 or G_300088) or G_311105) or G_302917

35. Proteolysis of btnccp, chloroplast (BTNCCPP_h)
   Holo-[carboxylase] + H2O -> Apo-[carboxylase] (no lys residue) + Biocytin  (chloroplast)

36. accp formation, chloroplast (ACCPF_h)
   L-Lysine + Apo-[carboxylase] (no lys residue) -> H+ + H2O + apo-carboxylase  (chloroplast)

37. Biotinidase, chloroplast (BTND1_h), EC 3.5.1.12
   H2O + Biocytin -> L-Lysine + Biotin  (chloroplast)

38. Phospholipase D (16:1(9Z)/18:3(9Z,12Z,15Z)) (phosphatidylcholine) (PLDPC_HDE_ALNA_c)
   H2O + Phosphatidylcholine(16:1(9Z)/18:3(9Z,12Z,15Z)) -> H+ + 1-9-hexadecenoyl-2-9,12,15-octadecatrienoyl-sn-glycerol-3-phosphate + Choline  (cytoplasm)
   Genes: G_301896 or G_308342

39. Phospholipase A2 (16:1(9Z)/22:6(4Z,7Z,10Z,13Z,16Z,19Z)) (phosphatidylcholine) (PLA2PC_HDE_DHA_c)
   H2O + Phosphatidylcholine(16:1(9Z)/22:6(4Z,7Z,10Z,13Z,16Z,19Z)) -> H+ + (4Z,7Z,10Z,13Z,16Z,19Z)-docosahexaenoate + 1-16:1(9Z)-2-lysophosphatidylcholine  (cytoplasm)
   Genes: ((G_301837 or G_300088) or G_311105) or G_302917

40. Phospholipase D (16:1(9Z)/18:1(9Z)) (phosphatidylcholine) (PLDPC_HDE_OLE_c)
   Phosphatidylcholine(16:1(9Z)/18:1(9Z)) + H2O -> 1-9-hexadecenoyl-2-9-octadecenoyl-sn-glycerol-3-phosphate + H+ + Choline  (cytoplasm)
   Genes: G_301896 or G_308342

41. Phospholipase D (20:5(5Z,8Z,11Z,14Z,17Z)/18:0) (phosphatidylcholine) (PLDPC_EPA_STC_c)
   Phosphatidylcholine(20:5(5Z,8Z,11Z,14Z,17Z)/18:0) + H2O -> H+ + 1-5,8,11,14,17-eicosapentaenoyl-2-octadecanoyl-sn-glycerol-3-phosphate + Choline  (cytoplasm)
   Genes: G_301896 or G_308342

42. Phospholipase A2 (20:5(5Z,8Z,11Z,14Z,17Z)/18:0) (PA) (PLA2PA_EPA_STC_c)
   H2O + 1-5,8,11,14,17-eicosapentaenoyl-2-octadecanoyl-sn-glycerol-3-phosphate -> H+ + 1-(5Z,8Z,11Z,14Z,17Z)-Eicosapentaenoyl-sn-glycerol-3-phosphate + Octadecanoate (C18:0)  (cytoplasm)
   Genes: ((G_303860 or G_301837) or G_300088) or G_311105

43. Phospholipase D (16:1(9Z)/16:1(9Z)) (phosphatidylcholine) (PLDPC_HDE_HDE_c)
   Phosphatidylcholine(16:1(9Z)/16:1(9Z)) + H2O -> H+ + 1-9-hexadecenoyl-2-9-hexadecenoyl-sn-glycerol-3-phosphate + Choline  (cytoplasm)
   Genes: G_301896 or G_308342

44. Phospholipase D (16:1(9Z)/18:2(9Z,12Z)) (phosphatidylcholine) (PLDPC_HDE_LNA_c)
   Phosphatidylcholine(16:1(9Z)/18:2(9Z,12Z)) + H2O -> H+ + 1-9-hexadecenoyl-2-9,12-octadecadienoyl-sn-glycerol-3-phosphate + Choline  (cytoplasm)
   Genes: G_301896 or G_308342

45. Phospholipase A2 (16:1(9Z)/16:0) (phosphatidylcholine) (PLA2PC_HDE_PALM_c)
   Phosphatidylcholine(16:1(9Z)/16:0) + H2O -> Hexadecanoate (C16:0) + H+ + 1-16:1(9Z)-2-lysophosphatidylcholine  (cytoplasm)
   Genes: ((G_301837 or G_300088) or G_311105) or G_302917

46. Phospholipase D (20:5(5Z,8Z,11Z,14Z,17Z)/16:0) (phosphatidylcholine) (PLDPC_EPA_PALM_c)
   Phosphatidylcholine(20:5(5Z,8Z,11Z,14Z,17Z)/16:0) + H2O -> 1-5,8,11,14,17-eicosapentaenoyl-2-hexadecanoyl-sn-glycerol-3-phosphate + H+ + Choline  (cytoplasm)
   Genes: G_301896 or G_308342

47. Phospholipase A2 (20:5(5Z,8Z,11Z,14Z,17Z)/16:0) (PA) (PLA2PA_EPA_PALM_c)
   1-5,8,11,14,17-eicosapentaenoyl-2-hexadecanoyl-sn-glycerol-3-phosphate + H2O -> Hexadecanoate (C16:0) + H+ + 1-(5Z,8Z,11Z,14Z,17Z)-Eicosapentaenoyl-sn-glycerol-3-phosphate  (cytoplasm)
   Genes: ((G_303860 or G_301837) or G_300088) or G_311105

48. acetyl-CoA-carboxylase (ACCOAC_h), EC 6.4.1.2
   ATP + Acetyl-CoA + Bicarbonate <-> Malonyl-CoA + H+ + ADP + Phosphate  (chloroplast)
   Genes: G_310789

49. Phospholipase D (16:1(9Z)/18:3(6Z,9Z,12Z)) (phosphatidylcholine) (PLDPC_HDE_GLNA_c)
   H2O + Phosphatidylcholine(16:1(9Z)/18:3(6Z,9Z,12Z)) -> H+ + 1-9-hexadecenoyl-2-6,9,12-octadecatrienoyl-sn-glycerol-3-phosphate + Choline  (cytoplasm)
   Genes: G_301896 or G_308342

50. Phospholipase A2 (16:1(9Z)/16:1(9Z)) (phosphatidylcholine) (PLA2PC_HDE_HDE_c)
   Phosphatidylcholine(16:1(9Z)/16:1(9Z)) + H2O -> (9Z)-hexadecenoate + H+ + 1-16:1(9Z)-2-lysophosphatidylcholine  (cytoplasm)
   Genes: ((G_301837 or G_300088) or G_311105) or G_302917

51. Phospholipase A2 (16:1(9Z)/18:1(9Z)) (phosphatidylcholine) (PLA2PC_HDE_OLE_c)
   Phosphatidylcholine(16:1(9Z)/18:1(9Z)) + H2O -> H+ + (9Z)-octadecenoic acid (C18:1) + 1-16:1(9Z)-2-lysophosphatidylcholine  (cytoplasm)
   Genes: ((G_301837 or G_300088) or G_311105) or G_302917

52. Phospholipase D (20:5(5Z,8Z,11Z,14Z,17Z)/20:4(5Z,8Z,11Z,14Z)) (phosphatidylcholine) (PLDPC_EPA_ARA_c)
   Phosphatidylcholine(20:5(5Z,8Z,11Z,14Z,17Z)/20:4(5Z,8Z,11Z,14Z)) + H2O -> 1-5,8,11,14,17-eicosapentaenoyl-2-5,8,11,14-eicosatetraenoyl-sn-glycerol-3-phosphate + H+ + Choline  (cytoplasm)
   Genes: G_301896 or G_308342

53. Phospholipase A2 (20:5(5Z,8Z,11Z,14Z,17Z)/20:4(5Z,8Z,11Z,14Z)) (PA) (PLA2PA_EPA_ARA_c)
   1-5,8,11,14,17-eicosapentaenoyl-2-5,8,11,14-eicosatetraenoyl-sn-glycerol-3-phosphate + H2O -> H+ + 1-(5Z,8Z,11Z,14Z,17Z)-Eicosapentaenoyl-sn-glycerol-3-phosphate + (5Z,8Z,11Z,14Z)-eicosatetraenoic acid  (cytoplasm)
   Genes: ((G_303860 or G_301837) or G_300088) or G_311105

54. Phospholipase A2 (20:5(5Z,8Z,11Z,14Z,17Z)/18:3(9Z,12Z,15Z)) (phosphatidylcholine) (PLA2PC_EPA_ALNA_c)
   Phosphatidylcholine(20:5(5Z,8Z,11Z,14Z,17Z)/18:3(9Z,12Z,15Z)) + H2O -> H+ + 1-20:5(5Z,8Z,11Z,14Z,17Z)-2-lysophosphatidylcholine + (9Z,12Z,15Z)-octadecatrienoic acid  (cytoplasm)
   Genes: ((G_301837 or G_300088) or G_311105) or G_302917

55. Octadecanoyl-(acyl-carrier protein) delta 9 desaturase (ACP1819ZD9DS_h)
   Octadecanoyl-[acyl-carrier protein] (C18:0) + 2 H+ + 2 Ferredoxin (reduced) [2Fe-2S] + Oxygen -> 2 H2O + 2 Ferredoxin (oxidized) [2Fe-2S] + (9Z)-octadecenoyl-[acyl-carrier-protein]  (chloroplast)
   Genes: G_308987

56. Phospholipase A2 (20:5(5Z,8Z,11Z,14Z,17Z)/18:0) (phosphatidylcholine) (PLA2PC_EPA_STC_c)
   Phosphatidylcholine(20:5(5Z,8Z,11Z,14Z,17Z)/18:0) + H2O -> H+ + 1-20:5(5Z,8Z,11Z,14Z,17Z)-2-lysophosphatidylcholine + Octadecanoate (C18:0)  (cytoplasm)
   Genes: ((G_301837 or G_300088) or G_311105) or G_302917

57. Phospholipase A2 (16:1(9Z)/18:3(9Z,12Z,15Z)) (phosphatidylcholine) (PLA2PC_HDE_ALNA_c)
   H2O + Phosphatidylcholine(16:1(9Z)/18:3(9Z,12Z,15Z)) -> H+ + (9Z,12Z,15Z)-octadecatrienoic acid + 1-16:1(9Z)-2-lysophosphatidylcholine  (cytoplasm)
   Genes: ((G_301837 or G_300088) or G_311105) or G_302917

58. 3-oxoacyl-[acyl-carrier-protein] synthase (n-C14:0) (3OAS140_h), EC 2.3.1.86
   H+ + Dodecanoyl-[acyl-carrier protein] + Malonyl-[acyl-carrier protein] -> 3-oxo-tetradecanoyl-[acyl carrier protein] + CO2 + Acyl-carrier protein  (chloroplast)
   Genes: G_304362 or G_309349

59. Phospholipase A2 (20:5(5Z,8Z,11Z,14Z,17Z)/16:1(9Z)) (phosphatidylcholine) (PLA2PC_EPA_HDE_c)
   Phosphatidylcholine(20:5(5Z,8Z,11Z,14Z,17Z)/16:1(9Z)) + H2O -> (9Z)-hexadecenoate + H+ + 1-20:5(5Z,8Z,11Z,14Z,17Z)-2-lysophosphatidylcholine  (cytoplasm)
   Genes: ((G_301837 or G_300088) or G_311105) or G_302917

60. Phospholipase D (16:1(9Z)/22:6(4Z,7Z,10Z,13Z,16Z,19Z)) (phosphatidylcholine) (PLDPC_HDE_DHA_c)
   H2O + Phosphatidylcholine(16:1(9Z)/22:6(4Z,7Z,10Z,13Z,16Z,19Z)) -> H+ + 1-9-hexadecenoyl-2-4,7,10,13,16,19-docosahexaenoyl-sn-glycerol-3-phosphate + Choline  (cytoplasm)
   Genes: G_301896 or G_308342

61. Phospholipase A2 (16:1(9Z)/18:2(9Z,12Z)) (phosphatidylcholine) (PLA2PC_HDE_LNA_c)
   Phosphatidylcholine(16:1(9Z)/18:2(9Z,12Z)) + H2O -> H+ + (9Z,12Z)-octadecadienoate + 1-16:1(9Z)-2-lysophosphatidylcholine  (cytoplasm)
   Genes: ((G_301837 or G_300088) or G_311105) or G_302917

62. Phospholipase A2 (16:1(9Z)/18:0) (phosphatidylcholine) (PLA2PC_HDE_STC_c)
   Phosphatidylcholine(16:1(9Z)/18:0) + H2O -> H+ + Octadecanoate (C18:0) + 1-16:1(9Z)-2-lysophosphatidylcholine  (cytoplasm)
   Genes: ((G_301837 or G_300088) or G_311105) or G_302917

63. Phospholipase A2 (20:5(5Z,8Z,11Z,14Z,17Z)/18:1(9Z)) (phosphatidylcholine) (PLA2PC_EPA_OLE_c)
   Phosphatidylcholine(20:5(5Z,8Z,11Z,14Z,17Z)/18:1(9Z)) + H2O -> H+ + 1-20:5(5Z,8Z,11Z,14Z,17Z)-2-lysophosphatidylcholine + (9Z)-octadecenoic acid (C18:1)  (cytoplasm)
   Genes: ((G_301837 or G_300088) or G_311105) or G_302917

64. Phospholipase D (16:1(9Z)/18:0) (phosphatidylcholine) (PLDPC_HDE_STC_c)
   Phosphatidylcholine(16:1(9Z)/18:0) + H2O -> H+ + 1-9-hexadecenoyl-2-octadecanoyl-sn-glycerol-3-phosphate + Choline  (cytoplasm)
   Genes: G_301896 or G_308342

65. Phospholipase D (20:5(5Z,8Z,11Z,14Z,17Z)/18:3(9Z,12Z,15Z)) (phosphatidylcholine) (PLDPC_EPA_ALNA_c)
   Phosphatidylcholine(20:5(5Z,8Z,11Z,14Z,17Z)/18:3(9Z,12Z,15Z)) + H2O -> H+ + 1-5,8,11,14,17-eicosapentaenoyl-2-9,12,15-octadecatrienoyl-sn-glycerol-3-phosphate + Choline  (cytoplasm)
   Genes: G_301896 or G_308342

66. Phospholipase A2 (20:5(5Z,8Z,11Z,14Z,17Z)/18:3(9Z,12Z,15Z)) (PA) (PLA2PA_EPA_ALNA_c)
   1-5,8,11,14,17-eicosapentaenoyl-2-9,12,15-octadecatrienoyl-sn-glycerol-3-phosphate + H2O -> H+ + 1-(5Z,8Z,11Z,14Z,17Z)-Eicosapentaenoyl-sn-glycerol-3-phosphate + (9Z,12Z,15Z)-octadecatrienoic acid  (cytoplasm)
   Genes: ((G_303860 or G_301837) or G_300088) or G_311105

67. Phospholipase D (16:1(9Z)/20:4(5Z,8Z,11Z,14Z)) (phosphatidylcholine) (PLDPC_HDE_ARA_c)
   Phosphatidylcholine(16:1(9Z)/20:4(5Z,8Z,11Z,14Z)) + H2O -> H+ + 1-9-hexadecenoyl-2-5,8,11,14-eicosatetraenoyl-sn-glycerol-3-phosphate + Choline  (cytoplasm)
   Genes: G_301896 or G_308342

68. Phospholipase A2 (20:5(5Z,8Z,11Z,14Z,17Z)/16:0) (phosphatidylcholine) (PLA2PC_EPA_PALM_c)
   Phosphatidylcholine(20:5(5Z,8Z,11Z,14Z,17Z)/16:0) + H2O -> Hexadecanoate (C16:0) + H+ + 1-20:5(5Z,8Z,11Z,14Z,17Z)-2-lysophosphatidylcholine  (cytoplasm)
   Genes: ((G_301837 or G_300088) or G_311105) or G_302917

69. Phospholipase A2 (20:5(5Z,8Z,11Z,14Z,17Z)/22:6(4Z,7Z,10Z,13Z,16Z,19Z)) (phosphatidylcholine) (PLA2PC_EPA_DHA_c)
   Phosphatidylcholine(20:5(5Z,8Z,11Z,14Z,17Z)/22:6(4Z,7Z,10Z,13Z,16Z,19Z)) + H2O -> H+ + 1-20:5(5Z,8Z,11Z,14Z,17Z)-2-lysophosphatidylcholine + (4Z,7Z,10Z,13Z,16Z,19Z)-docosahexaenoate  (cytoplasm)
   Genes: ((G_301837 or G_300088) or G_311105) or G_302917

70. Phospholipase D (20:5(5Z,8Z,11Z,14Z,17Z)/20:5(5Z,8Z,11Z,14Z,17Z)) (phosphatidylethanolamine) (PLDPE_EPA_EPA_c)
   Phosphatidylethanolamine(20:5(5Z,8Z,11Z,14Z,17Z)/20:5(5Z,8Z,11Z,14Z,17Z)) + H2O -> H+ + 1-5,8,11,14,17-eicosapentaenoyl-2-5,8,11,14,17-eicosapentaenoyl-sn-glycerol-3-phosphate + Ethanolamine  (cytoplasm)
   Genes: G_301896 or G_308342

71. Phospholipase D (20:5(5Z,8Z,11Z,14Z,17Z)/18:1(9Z)) (phosphatidylcholine) (PLDPC_EPA_OLE_c)
   Phosphatidylcholine(20:5(5Z,8Z,11Z,14Z,17Z)/18:1(9Z)) + H2O -> 1-5,8,11,14,17-eicosapentaenoyl-2-9-octadecenoyl-sn-glycerol-3-phosphate + H+ + Choline  (cytoplasm)
   Genes: G_301896 or G_308342

72. Phospholipase A2 (20:5(5Z,8Z,11Z,14Z,17Z)/18:1(9Z)) (PA) (PLA2PA_EPA_OLE_c)
   1-5,8,11,14,17-eicosapentaenoyl-2-9-octadecenoyl-sn-glycerol-3-phosphate + H2O -> H+ + 1-(5Z,8Z,11Z,14Z,17Z)-Eicosapentaenoyl-sn-glycerol-3-phosphate + (9Z)-octadecenoic acid (C18:1)  (cytoplasm)
   Genes: ((G_303860 or G_301837) or G_300088) or G_311105

73. Phospholipase A2 (16:1(9Z)/20:4(5Z,8Z,11Z,14Z)) (phosphatidylcholine) (PLA2PC_HDE_ARA_c)
   Phosphatidylcholine(16:1(9Z)/20:4(5Z,8Z,11Z,14Z)) + H2O -> H+ + (5Z,8Z,11Z,14Z)-eicosatetraenoic acid + 1-16:1(9Z)-2-lysophosphatidylcholine  (cytoplasm)
   Genes: ((G_301837 or G_300088) or G_311105) or G_302917

74. Phospholipase D (20:5(5Z,8Z,11Z,14Z,17Z)/18:2(9Z,12Z)) (phosphatidylcholine) (PLDPC_EPA_LNA_c)
   Phosphatidylcholine(20:5(5Z,8Z,11Z,14Z,17Z)/18:2(9Z,12Z)) + H2O -> H+ + 1-5,8,11,14,17-eicosapentaenoyl-2-9,12-octadecadienoyl-sn-glycerol-3-phosphate + Choline  (cytoplasm)
   Genes: G_301896 or G_308342

75. Phospholipase A2 (20:5(5Z,8Z,11Z,14Z,17Z)/18:2(9Z,12Z)) (PA) (PLA2PA_EPA_LNA_c)
   1-5,8,11,14,17-eicosapentaenoyl-2-9,12-octadecadienoyl-sn-glycerol-3-phosphate + H2O -> H+ + (9Z,12Z)-octadecadienoate + 1-(5Z,8Z,11Z,14Z,17Z)-Eicosapentaenoyl-sn-glycerol-3-phosphate  (cytoplasm)
   Genes: ((G_303860 or G_301837) or G_300088) or G_311105

76. 3-oxoacyl-[acyl-carrier-protein] synthase (n-C16:0) (3OAS160_h), EC 2.3.1.86
   Myristoyl-[acyl-carrier protein] (C14:0) + H+ + Malonyl-[acyl-carrier protein] -> CO2 + Acyl-carrier protein + 3-oxo-hexadecanoyl-[acyl carrier protein]  (chloroplast)
   Genes: G_304362 or G_309349

77. Phospholipase D (20:5(5Z,8Z,11Z,14Z,17Z)/16:1(9Z)) (phosphatidylcholine) (PLDPC_EPA_HDE_c)
   Phosphatidylcholine(20:5(5Z,8Z,11Z,14Z,17Z)/16:1(9Z)) + H2O -> H+ + 1-5,8,11,14,17-eicosapentaenoyl-2-9-hexadecenoyl-sn-glycerol-3-phosphate + Choline  (cytoplasm)
   Genes: G_301896 or G_308342

78. Phospholipase A2 (20:5(5Z,8Z,11Z,14Z,17Z)/16:1(9Z)) (PA) (PLA2PA_EPA_HDE_c)
   H2O + 1-5,8,11,14,17-eicosapentaenoyl-2-9-hexadecenoyl-sn-glycerol-3-phosphate -> (9Z)-hexadecenoate + H+ + 1-(5Z,8Z,11Z,14Z,17Z)-Eicosapentaenoyl-sn-glycerol-3-phosphate  (cytoplasm)
   Genes: ((G_303860 or G_301837) or G_300088) or G_311105

79. 3-oxoacyl-[acyl-carrier-protein] synthase (n-C8:0) (3OAS80_h), EC 2.3.1.86
   H+ + Hexanoyl-[acyl-carrier protein] (C6:0) + Malonyl-[acyl-carrier protein] -> CO2 + Acyl-carrier protein + 3-oxo-octanoyl-[acyl carrier protein]  (chloroplast)
   Genes: G_304362 or G_309349

80. long-chain acyl-CoA synthetase (16:3(6Z,9Z,12Z)) (FACOAL_163_6Z9Z12Z_c)
   ATP + CoA + (6Z,9Z,12Z)-hexadecatrienoate (C16:3) -> AMP + Diphosphate + (6Z,9Z,12Z)-hexadecatrienoyl-CoA (C16:3)  (cytoplasm)
   Genes: G_310127 or G_301842

81. Phospholipase A2 (20:5(5Z,8Z,11Z,14Z,17Z)/14:0) (PA) (PLA2PA_EPA_MYRS_c)
   1-5,8,11,14,17-eicosapentaenoyl-2-tetradecanoyl-sn-glycerol-3-phosphate + H2O -> H+ + 1-(5Z,8Z,11Z,14Z,17Z)-Eicosapentaenoyl-sn-glycerol-3-phosphate + Tetradecanoate (C14:0)  (cytoplasm)
   Genes: ((G_303860 or G_301837) or G_300088) or G_311105

82. 3-oxoacyl-[acyl-carrier-protein] synthase (n-C6:0) (3OAS60_h), EC 2.3.1.86
   Butyryl-[acyl-carrier protein] + H+ + Malonyl-[acyl-carrier protein] -> CO2 + 3-oxo-hexanoyl-[acyl carrier protein] + Acyl-carrier protein  (chloroplast)
   Genes: G_304362 or G_309349

83. Octadecanoyl-CoA 9-desaturase (COA181_9Z_9DS_c)
   Octadecanoyl-CoA + 2 H+ + Oxygen + 2 Ferrocytochrome b5 -> (9Z)-octadecenoyl-CoA + 2 H2O + 2 Ferricytochrome b5  (cytoplasm)
   Genes: G_310525

84. 3-oxoacyl-[acyl-carrier-protein] reductase (n-C18 1) (3OAR181_h), EC 1.1.1.100
   H+ + 3-oxo-cis-octadec-9-enoyl-[acyl-carrier-protein] + NADPH -> (R)-3-hydroxy-cis-octadec-9-enoyl-[acyl-carrier-protein] + NADP+  (chloroplast)
   Genes: G_308273

85. 3-hydroxyacyl-[acyl-carrier-protein] dehydratase ((11Z)-n-C18:1) (3HAD181_h), EC 4.2.1.61
   (R)-3-hydroxy-cis-octadec-9-enoyl-[acyl-carrier-protein] -> trans-3-cis-11-Vacceoyl-[acyl-carrier-protein] + H2O  (chloroplast)
   Genes: G_302120 or G_311309

86. enoyl-[acyl-carrier-protein] reductase (NADH) ((11Z)-n-C18:1) (EAR181_h)
   trans-3-cis-11-Vacceoyl-[acyl-carrier-protein] + H+ + NADH -> NAD+ + (9Z)-octadecenoyl-[acyl-carrier-protein]  (chloroplast)
   Genes: G_301328

87. Phospholipase A2 (20:5(5Z,8Z,11Z,14Z,17Z)/20:5(5Z,8Z,11Z,14Z,17Z)) (phosphatidylethanolamine) (PLA2PE_EPA_EPA_c)
   Phosphatidylethanolamine(20:5(5Z,8Z,11Z,14Z,17Z)/20:5(5Z,8Z,11Z,14Z,17Z)) + H2O -> H+ + 1-20:5(5Z,8Z,11Z,14Z,17Z)-2-lysophosphatidylethanolamine + (5Z,8Z,11Z,14Z,17Z)-eicosapentaenoic acid  (cytoplasm)
   Genes: ((G_301837 or G_300088) or G_311105) or G_302917

88. very long-chain acyl-CoA synthetase (22:0) (FACOAL_220_c)
   ATP + Docosanoate (C22:0) + CoA -> Docosanoyl-CoA + AMP + Diphosphate  (cytoplasm)
   Genes: G_310127 or G_301842

89. Proteolysis of btnccp (BTNCCPP_c)
   Holo-[carboxylase] + H2O -> Biocytin + Apo-[carboxylase] (no lys residue)  (cytoplasm)

90. accp formation (ACCPF_c)
   Apo-[carboxylase] (no lys residue) + L-Lysine -> Apo-[carboxylase] + H+ + H2O  (cytoplasm)

91. Biotin-acetyl-CoA carboxy ligase (BACCL_c), EC 6.2.1.11, 6.3.4.10, 6.3.4.11
   Apo-[carboxylase] + ATP + Biotin -> AMP + Diphosphate + Holo-[carboxylase]  (cytoplasm)
   Genes: G_309581